inosine-5'-phosphate biosynthesis I

Organism: Saccharomyces cerevisiae S288C
Source: YeastPathways SGD 22.5

Identifier: PWY-6123-1
Synonyms: IMP biosynthesis I
Pathway class: Inosine-5'-phosphate Biosynthesis
Part of: superpathway of purine nucleotides de novo biosynthesis II
Linked pathways: L-aspartate -> L-aspartate biosynthesis; IMP -> superpathway of guanosine nucleotides de novo biosynthesis II -> superpathway of adenosine nucleotides de novo biosynthesis II; 5-amino-1-(5-phospho-β-D-ribosyl)imidazole -> 5-Aminoimidazole Ribonucleotide Biosynthesis

Reaction steps:
1. 5-amino-1-(5-phospho-β-D-ribosyl)imidazole + CO2 <=> 2 H+ + 5-amino-1-(5-phospho-D-ribosyl)imidazole-4-carboxylate (EC 4.1.1.21; AIRCARBOXY-RXN)
   enzyme: phosphoribosylaminoimidazole carboxylase, encoded by ADE2 (YOR128C); evidence: experimental, PMID 2253890
2. ATP + 5-amino-1-(5-phospho-D-ribosyl)imidazole-4-carboxylate + L-aspartate => H+ + ADP + phosphate + 5'-phosphoribosyl-4-(N-succinocarboxamide)-5-aminoimidazole (EC 6.3.2.6; SAICARSYN-RXN)
   enzyme: phosphoribosylaminoimidazolesuccinocarboxamide synthase, encoded by ADE1 (YAR015W); cofactors: Mg2+; inhibited by 5-amino-1-(5-phospho-D-ribosyl)imidazole-4-carboxamide (competitive), UTP, 5-amino-1-(5-phospho-β-D-ribosyl)imidazole (competitive), CTP; evidence: experimental. Note: Phosphoribosylamidoimidazole-succinocarboxamide synthase catalyzes the seventh reaction in purine biosynthesis. The enzyme from yeast has been crystallized [PMID 9551557, 1420588, 2684279].
3. 5'-phosphoribosyl-4-(N-succinocarboxamide)-5-aminoimidazole => fumarate + 5-amino-1-(5-phospho-D-ribosyl)imidazole-4-carboxamide (EC 4.3.2.2; AICARSYN-RXN)
   enzyme: 5'-phosphoribosyl-4-(N-succinocarboxamide)-5-aminoimidazole lyase, encoded by ADE13 (YLR359W); evidence: experimental
4. an N10-formyltetrahydrofolate + 5-amino-1-(5-phospho-D-ribosyl)imidazole-4-carboxamide => a tetrahydrofolate + 5-formamido-1-(5-phospho-D-ribosyl)-imidazole-4-carboxamide (EC 2.1.2.3; AICARTRANSFORM-RXN)
   enzyme: phosphoribosylaminoimidazolecarboxamide formyltransferase, encoded by ADE17 (YMR120C), ADE16 (YLR028C); evidence: experimental, PMID 10877846
5. 5-formamido-1-(5-phospho-D-ribosyl)-imidazole-4-carboxamide => IMP + H2O (EC 3.5.4.10; IMPCYCLOHYDROLASE-RXN)
   enzyme: inosine monophosphate cyclohydrolase, encoded by ADE17 (YMR120C), ADE16 (YLR028C); evidence: experimental, PMID 10877846

Genes (5): ADE2, ADE1, ADE13, ADE17, ADE16
